Reaction: NAD+ + D-Galactose 6-phosphate <-> NADH + H+ + 6-Phospho-D-galactono-1,5-lactone (SABIO-RK)

Mus musculus: galactose 1-dehydrogenase (EC 1.1.1.48), H6pd (Q8CFX1). Source: Localization and characteristics of hexose 6-phosphate dehydrogenase (glucose dehydrogenase) (PMID 4169027).
  NAD+ + D-Galactose 6-phosphate => H+ + NADH + 6-Phospho-D-galactono-1,5-lactone; tissue liver; pH 7.1, 37 °C; Km(D-Galactose 6-phosphate) 0 to 5e-06 M, concentration(NAD+) 0.0002 M
  NAD+ + D-Galactose 6-phosphate => 6-Phospho-D-galactono-1,5-lactone + NADH + H+; tissue liver; pH 9.6, 37 °C; Km(D-Galactose 6-phosphate) 0.000223 M, concentration(NAD+) 0.0002 M
Oncorhynchus mykiss: glucose-6-phosphate dehydrogenase (EC 1.1.1.49), G6PD (A5JNM0). Source: Glucose (hexose 6-phosphate) dehydrogenase in liver of rainbow trout (PMID 4397856).
  D-Galactose 6-phosphate + NAD+ => H+ + 6-Phospho-D-galactono-1,5-lactone + NADH; tissue liver; rate law Michaelis-Menten; pH 10, 25 °C; Km(D-Galactose 6-phosphate) 0.003 M, concentration(NAD+) 0.001 M, specific enz. activity 1.25e-07 katal l^-1
  D-Galactose 6-phosphate + NAD+ => 6-Phospho-D-galactono-1,5-lactone + H+ + NADH; tissue liver; rate law Michaelis-Menten; pH 7.5, 25 °C; concentration(NAD+) 0.001 M, specific enz. activity 1.25e-07 katal l^-1, Km(D-Galactose 6-phosphate) 4e-05 M